MNXR102674: PI345P3P 18 2 18 2

Reaction: Pail345p hs 18 2 18 2 + H2O = Pail45p hs 18 2 18 2 + phosphate
Not balanced or not checked.
Compounds:
- Pail345p hs 18 2 18 2 (MNXM147556; biggM:pail345p_hs_18_2_18_2)
- H2O (WATER; mnx:WATER), H2O, charge 0, SMILES [H]O[H]
- Pail45p hs 18 2 18 2 (MNXM147565; biggM:pail45p_hs_18_2_18_2)
- phosphate (MNXM9; chebi:43474), HO4P, charge -2, SMILES [H]OP(=O)([O-])[O-]

The same reaction in each source database:
- BiGG PI345P3P_18_2_18_2 (PI345P3P 18 2 18 2): Phosphate + Pail45p hs 18 2 18 2[c] = H2O H2O + Pail345p hs 18 2 18 2[c]
